TP53BP1: innate immunity interactions
Curated in InnateDB. Organism: Homo sapiens.

- MECOM interacts with TP53BP1 (physical association). anti bait coimmunoprecipitation, lymphocyte, chronic myeloid leukemia cell line, PMID 23858473
- TP53BP1 interacts with NEK1 (physical association). two hybrid, PMID 14690447